itga4 (ZFIN:ZDB-GENE-110411-108)
Organism: Danio rerio
Type: Gene Ontology causal activity model

Annotated activities:
- itga4 acts causally upstream of or within not lymphangiogenesis [PMID 25745057]